Organism: Homo sapiens
Source: miRTarBase
Content: experimentally tested microRNA to target interactions; genes are those of the organism named

Weak evidence from HITS-CLIP, PMID 19536157 (2):
LY6K, PPP1CB

Weak evidence from HITS-CLIP, PMID 23313552 (17):
- BTG1 (BTG anti-proliferation factor 1)
- CAPZA2 (capping actin protein of muscle Z-line subunit alpha 2)
- EPHX2 (epoxide hydrolase 2)
- GOLGA5 (golgin A5)
- KCNK6 (potassium two pore domain channel subfamily K member 6)
- KHSRP (KH-type splicing regulatory protein)
- LRIF1 (ligand dependent nuclear receptor interacting factor 1)
- MEAF6 (MYST/Esa1 associated factor 6)
- MLLT1 (MLLT1 super elongation complex subunit)
- MTRFR (mitochondrial translation release factor in rescue)
- MYLK3 (myosin light chain kinase 3)
- ORAI2 (ORAI calcium release-activated calcium modulator 2)
- RAN (RAN, member RAS oncogene family)
- SLC25A44 (solute carrier family 25 member 44)
- SLC66A1 (solute carrier family 66 member 1)
- SLC7A11 (solute carrier family 7 member 11)
- SOD2 (superoxide dismutase 2)

Weak evidence from HITS-CLIP, PMID 23824327 (6):
- ZNF428 (zinc finger protein 428)
- HINFP (histone H4 transcription factor)
- PINX1 (PIN2 (TERF1) interacting telomerase inhibitor 1)
- KCNN3 (potassium calcium-activated channel subfamily N member 3)
- UGCG (UDP-glucose ceramide glucosyltransferase)
- ELOC (elongin C)

Weak evidence from HITS-CLIP, PMID 27418678 (1):
PGK1

Weak evidence from PAR-CLIP, HITS-CLIP, PMID 21572407 (1):
AKAP8

Weak evidence from PAR-CLIP, PMID 20371350 (7):
MEIS3P1, DOCK7, KIF21A, RACGAP1, DLC1, GPR141, PNRC2

Weak evidence from PAR-CLIP, PMID 21572407 (13):
- BLOC1S6 (biogenesis of lysosomal organelles complex 1 subunit 6)
- CBX5 (chromobox 5)
- DSN1 (DSN1 component of MIS12 kinetochore complex)
- ELOVL5 (ELOVL fatty acid elongase 5)
- GSK3B (glycogen synthase kinase 3 beta)
- INCENP (inner centromere protein)
- KDELR2 (KDEL endoplasmic reticulum protein retention receptor 2)
- PDCD10 (programmed cell death 10)
- PTP4A1 (protein tyrosine phosphatase 4A1)
- RGR (retinal G protein coupled receptor)
- RUNX1T1 (RUNX1 partner transcriptional co-repressor 1)
- TVP23C (trans-golgi network vesicle protein 23 homolog C)
- ZNF620 (zinc finger protein 620)

Weak evidence from PAR-CLIP, PMID 22012620 (11):
USP1, PLA2G4D, RNF152, SLC28A1, GTPBP10, CSTF1, MTHFD2, CCNB1, WASL, C2CD5, CYGB

Weak evidence from PAR-CLIP, PMID 22291592 (2):
- ADAMTS17 (ADAM metallopeptidase with thrombospondin type 1 motif 17)
- EPGN (epithelial mitogen)

Weak evidence from PAR-CLIP, PMID 23446348 (7):
PDPK1 PIAS1 RDX SRP9 TSPAN2 ZNF318 ZNF608

Weak evidence from PAR-CLIP, PMID 23592263 (20):
- STC2 (stanniocalcin 2)
- LRRC20 (leucine rich repeat containing 20)
- TCEA1 (transcription elongation factor A1)
- PALS1 (protein associated with LIN7 1, MAGUK p55 family member)
- KANSL1 (KAT8 regulatory NSL complex subunit 1)
- TMOD3 (tropomodulin 3)
- HNRNPU (heterogeneous nuclear ribonucleoprotein U)
- EML4 (EMAP like 4)
- SFXN1 (sideroflexin 1)
- MORF4L2 (mortality factor 4 like 2)
- PMAIP1 (phorbol-12-myristate-13-acetate-induced protein 1)
- HILPDA (hypoxia inducible lipid droplet associated)
- MTFR1 (mitochondrial fission regulator 1)
- WDR82P1 (WD repeat domain 82 pseudogene 1)
- DNAJC10 (DnaJ heat shock protein family (Hsp40) member C10)
- POLQ (DNA polymerase theta)
- NCK2 (NCK adaptor protein 2)
- PGAM4 (phosphoglycerate mutase family member 4)
- CRTAP (cartilage associated protein)
- POTED (POTE ankyrin domain family member D)

Weak evidence from PAR-CLIP, PMID 24398324 (1):
- PLCG2 (phospholipase C gamma 2)

Weak evidence from PAR-CLIP, PMID 26701625 (7):
HDGF, GABRQ, ZSCAN25, SYT1, RBCK1, TTLL12, HS6ST1

Weak evidence from PAR-CLIP, PMID 27292025 (5):
GCFC2 PDE3B PGAP4 SCARA3 SPRYD4

microRNA: hsa-miR-5683
